Styrene oxide (cpd01413) in ModelSEED biochemistry

formula C8H8O, charge 0, mass 120.0; SMILES c1ccc(C2CO2)cc1; InChIKey AWMVMTVKBNGEAK-UHFFFAOYSA-N

Synonyms: (epoxyethyl)benzene; 1,2-epoxy-1-phenylethane; 1,2-epoxyethylbenzene; 1-phenyl-1,2-epoxyethane; 1-phenyloxirane; 2-phenyloxirane; Styrene-7,8-oxide; alpha,beta-epoxystyrene

KEGG C02083; ChEBI 17907

Formed in:
- NADPH + O2 + FAD + 3 H+ + Styrene => H2O + NADP + FADH2 + Styrene oxide (rxn06921, EC 1.14.13.-)
Consumed in:
- Styrene oxide => alpha-Tolualdehyde (rxn01904, EC 5.3.99.7)
- H2O + NADP + Styrene oxide => NADPH + O2 + FAD + H+ + Styrene (rxn03784, EC 1.14.13.-)
- H2O + NADP + FADH2 + Styrene oxide => NADPH + O2 + 3 ADP + FAD + Styrene (rxn31705, EC 1.14.13.-)